The Infectious Bronchitis Virus Envelope Small Membrane Protein E (IBV-E) Family (TC 1.A.99)

Transporter Classification Database family. Class 1: Channels/Pores; subclass 1.A: α-Type Channels. 3 transport systems.

1.A.99.1.1  The avian infectious bronchitis virus envelope small membrane protein E of 108 aas and 2 TMSs. IBV E functions as a viroporin and plays a role in virus budding, possibly by altering membrane morphology at the virus assembly site (Pendleton and Machamer 2008). It also mediates ER stress and thereby modulates virion release, apoptosis, viral fitness, and pathogenesis (Li et al. 2019).
Example: The E protein of avian infectious bronchitis virus
Substrates: molecule
Protein: E (Q89894) - Envelope small membrane protein - Avian infectious bronchitis virus (strain Beaudette) (IBV) - 2 TMS - Virion membrane / Single-pass type III membrane protein

1.A.99.1.2  Small envelope membrane protein E of 65 aas and 2 TMSs
Example: E protein of Turkey enteric coronavirus (TCoV) (TCV)
Substrates: molecule
Protein: B2MV17 - Envelope protein - Turkey enteric coronavirus (TCoV) - 2 TMS

1.A.99.1.3  Small membrane envelope (E) protein of 95 aas and 1 or 2 TMSs
Example: E protein of Beluga Whale coronavirus SW1
Substrates: molecule
Protein: B2BW34 - Small membrane protein - Beluga Whale coronavirus SW1 - 1 TMS